Pathway: lipoprotein biosynthesis (diacylglyceryl transfer)
Organism: Burkholderia pseudomallei (strain 1106a)

Class: Protein modification

Member: Phosphatidylglycerol--prolipoprotein diacylglyceryl transferase, gene lgt (BURPS1106A_1030), UniProt A3NSI9, EC 2.5.1.145
  L-cysteinyl-[prolipoprotein] + a 1,2-diacyl-sn-glycero-3-phospho-(1'-sn-glycerol) = an S-1,2-diacyl-sn-glyceryl-L-cysteinyl-[prolipoprotein] + sn-glycerol 1-phosphate + H(+) [RHEA:56712]
  Location: Cell inner membrane; Multi-pass membrane protein
  Evidence for the pathway: by sequence model
